Diethylhexyl Phthalate
Chironomus tentans, Comparative Toxicogenomics Database, MeSH D004051

Diethylhexyl Phthalate results in decreased expression of mRNA:
- HBA, HBB (PMID 16624371)

Diethylhexyl Phthalate results in increased expression of mRNA:
- HSC70, HSP70 (PMID 16624371)
